REXO4 (REX4, RNA exonuclease 4 homolog (S. cerevisiae))
Signalling relations curated in SPIKE. Organism: Homo sapiens.

Interacts with: ESR2 (IP) [PMID 10908561, 16189514]